Pathway figure: Low Glucose plus Beta-Hydroxybutyrate Induces an Enhanced Inflammatory Response in Yak Alveolar Macrophages via Activating the GPR109A/NFKB Signaling Pathway
Paper: Low Glucose plus β-Hydroxybutyrate Induces an Enhanced Inflammatory Response in Yak Alveolar Macrophages via Activating the GPR109A/NF-κB Signaling Pathway. Jiancheng Qi, et al. Int J Mol Sci. 2023 Jul;24(14):11331. PMC10379377, F6
Candidate Homo sapiens genes, from OCR of the figure and alias matching: TNF, IL6, HCAR2, IL1B, CD40, ARHGEF7, ASCC1, H3P40, NFKB1

Caption: The possible mechanisms of the pro-inflammatory response in yak AMs induced by low glucose plus BHB. In the condition of low glucose plus BHB, the GPR109A/NF-κB signaling pathway is activated through the receptor GPR109A. Oxidative stress is induced, which activates p38, which consequently stimulates NF-κB and results in the expression and release of inflammatory cytokines. In addition, low glucose can also induce oxidative stress and endoplasmic reticulum stress in the AMs.
